MNXR195077: reaction in the MetaNetX namespace

Reaction: Enzyme-inhibitor complex (MNXM1099741) = 3-Chloro-N-[5-(7-ethoxy-1-benzofuran-2-yl)-1,3,4-oxadiazol-2-yl]-1-benzothiophene-2-carboxamide (MNXM1133062) + Papain-like protease (MNXM1137389)
Not balanced or not checked.
Compounds:
- Enzyme-inhibitor complex (MNXM1099741; sabiorkM:30233)
- 3-Chloro-N-[5-(7-ethoxy-1-benzofuran-2-yl)-1,3,4-oxadiazol-2-yl]-1-benzothiophene-2-carboxamide (MNXM1133062; sabiorkM:31926), C21H14ClN3O4S, charge 0, SMILES CCOC1=CC=CC2=C1OC(C1=NN=C(N=C(O)C3=C(Cl)C4=CC=CC=C4S3)O1)=C2
- Papain-like protease (MNXM1137389; sabiorkM:31925)
EC numbers: 3.4.22.n14

The same reaction in each source database:
- SABIO-RK 15679: Papain-like protease + 3-Chloro-N-[5-(7-ethoxy-1-benzofuran-2-yl)-1,3,4-oxadiazol-2-yl]-1-benzothiophene-2-carboxamide = Enzyme-inhibitor complex
